EGD2, Egd2p (Saccharomyces cerevisiae S288c)

Lipid-related gene in the LIPID MAPS Proteome Database (LMP007054). Gene ID 856600. UniProt P38879.

Synonyms: -
Function: Component of the nascent polypeptide-associated complex (NAC), a dynamic component of the ribosomal exit tunnel, protecting the emerging polypeptides from interaction with other cytoplasmic proteins to ensure appropriate nascent protein targeting. The NAC complex also promotes mitochondrial protein import by enhancing productive ribosome interactions with the outer mitochondrial membrane and blocks the inappropriate interaction of ribosomes translating non-secretory nascent polypeptides with translocation sites in the membrane of the endoplasmic reticulum. EGD2 may also be involved in transcription regulation. {ECO:0000269 PubMed:10219998, ECO:0000269 PubMed:10512867, ECO:0000269 PubMed:10518932, ECO:0000269 PubMed:11959135, ECO:0000269 PubMed:16926149, ECO:0000269 PubMed:9482879}.
Ptm: Ubiquitinated by the NOT4 E3 ligase and the UBC4 E2 ubiquitin conjugatin enzyme
Ptm: Ubiquitinated by the NOT4 E3 ligase and the UBC4 E2 ubiquitin conjugatin enzyme. {ECO:0000269 PubMed:16926149}.
Similarity: Belongs to the NAC-alpha family
Similarity: Belongs to the NAC-alpha family. {ECO:0000305}.
Similarity: Contains 1 NAC-A/B (NAC-alpha/beta) domain
Similarity: Contains 1 NAC-A/B (NAC-alpha/beta) domain. {ECO:0000255 PROSITE-ProRule:PRU00507}.
Similarity: Contains 1 UBA domain
Similarity: Contains 1 UBA domain. {ECO:0000305}.
Subcellular Location: Cytoplasm. Nucleus. Note=Predominantly cytoplasmic, may also transiently localize to the nucleus. Nuclear import may occur via redundant pathways including one requiring the karyopherins PSE1 and KAP123, which also participate in nuclear import of ribosomal subunits.
Subunit: Part of the nascent polypeptide-associated complex (NAC), consisting of EGD2 and either EGD1 or BTT1. NAC associates with ribosomes via EGD1 or BTT1, and with the CCR4-NOT complex.
GO function: phosphatidic acid binding (IDA); phosphatidylinositol-3,5-bisphosphate binding (IDA); phosphatidylinositol-3-phosphate binding (IDA); phosphatidylinositol-4-phosphate binding (IDA); unfolded protein binding (IMP)
GO process: posttranslational protein targeting to membrane (IGI)
GO component: nascent polypeptide-associated complex (IDA); nucleus (IEA)
Domains: EGD2/NACA; Nas_poly-pep-assoc_cplx_dom; Ubiquitin-associated domain/translation elongation factor EF-Ts, N-terminal